RHEA:33471: an N-acyl-(4R)-4-hydroxysphinganine + a 1,2-diacyl-sn-glycero-3-phospho-(1D-myo-inositol) = an N-acyl-(4R)-4-hydroxysphinganine-1-phosphoinositol + a 1,2-diacyl-sn-glycerol

Participants:
- an N-acyl-(4R)-4-hydroxysphinganine [N-acylphytosphingosine]: CHEBI:31998; formula C19H38NO4R, charge 0; SMILES *C(=O)N[C@@H](CO)[C@H](O)[C@H](O)CCCCCCCCCCCCCC
- a 1,2-diacyl-sn-glycero-3-phospho-(1D-myo-inositol) [1-phosphatidyl-1D-myo-inositol(1−)]: CHEBI:57880; formula C11H16O13PR2, charge -1; SMILES *C(=O)OC[C@H](COP(=O)([O-])O[C@@H]1[C@H](O)[C@H](O)[C@@H](O)[C@H](O)[C@H]1O)OC(*)=O
- an N-acyl-(4R)-4-hydroxysphinganine-1-phosphoinositol [inositol phosphophytoceramide (t18:0)(1−)]: CHEBI:64940; formula C25H48NO12PR, charge -1; SMILES *C(=O)N[C@@H](COP(=O)([O-])O[C@@H]1[C@H](O)[C@H](O)[C@@H](O)[C@H](O)[C@H]1O)[C@H](O)[C@H](O)CCCCCCCCCCCCCC
- a 1,2-diacyl-sn-glycerol [1,2-diacyl-sn-glycerol]: CHEBI:17815; formula C5H6O5R2, charge 0; SMILES [1*]C(=O)OC[C@H](CO)OC([2*])=O
Reaction SMILES (left to right): *C(=O)N[C@@H](CO)[C@H](O)[C@H](O)CCCCCCCCCCCCCC.*C(=O)OC[C@H](COP(=O)([O-])O[C@@H]1[C@H](O)[C@H](O)[C@@H](O)[C@H](O)[C@H]1O)OC(*)=O>>*C(=O)N[C@@H](COP(=O)([O-])O[C@@H]1[C@H](O)[C@H](O)[C@@H](O)[C@H](O)[C@H]1O)[C@H](O)[C@H](O)CCCCCCCCCCCCCC.[1*]C(=O)OC[C@H](CO)OC([2*])=O
Status: approved, chemically balanced.

Literature: PMID:12069845
